Identification and Characterization of Enzymes Involved in the Biosynthesis of Pyrimidine Nucleoside Antibiotics
Identification and Characterization of Enzymes Involved in the Biosynthesis of Pyrimidine Nucleoside Antibiotics. M. McErlean, et al. Nat Prod Rep. ;38(7):1362-1407. PMC9483940, F15

Biosynthesis of tunicamycins. (A) Genetic organization of the biosynthetic gene cluster. NCBI accession number is tunicamycin (tun) from Streptomyces chartreusis NRRL 3882, HQ111437. (B) Pathway for the biosynthesis of the trisaccharide core and subsequence acylation/deacylation steps. Proteins labelled in bold blue have been functionally assigned in vitro using recombinant enzymes; the structure of TunA [Protein Data Bank (PDB) 3VPS] has been solved. PPi, inorganic pyrophosphate; AdoMet, S-adenosyl-l-methionine.
